Caption: Model of UV-induced apoptotic signaling pathway.
Paper: Ultraviolet Radiation-Induced Apoptosis is Mediated by Daxx. Shiyong Wu, et al. Neoplasia. 2002 Nov;4(6):486-492. PMC1503662, F7
Pathway figure: UV-induced apoptotic signaling pathway
